Text mining of the figure suggests these Homo sapiens genes: GPX4, SIRT1, NOX4, BAX, FOXO1, QPRT, SIRT3, MTOR
Text mining of the figure suggests these Mus musculus genes: Gpx4, Sirt1, Nox4, Bax, Foxo1, Scr, Qprt, Sirt3, Mtor

Caption: Schematic diagram of CBD formulation improving CKD by regulating mitochondrial function Renal mitochondrial dysfunction is one of the important causes of CKD. CBD formulation relieves various clinical manifestations of CKD through the MQC pathway, including proteinuria, decreased GFR, and renal fibrosis, involving NF-κB, PINK/Parkin, and Nrf2/HO-1 signaling pathways. CBD formulation alleviates the development of CKD by alleviating inflammatory damage to the kidney of DKD, alleviating oxidative stress in podocytes, reducing renal extracellular matrix deposition, and increasing mitophagy levels. Abbreviations: LWDHW: Liuwei Dihuang Wan; HQDSD: Huangqi Danshen Decoction; JYTLD: Jiangya Tongluo Decoction; ZWD: Zhenwu Decoction; HQD: Huangqi Decoction; GGQLD: Gegen Qinlian Decoction; YTK: Yitangkang; JCYSTLF: Jinchan Yishen Tongluo Formula; KLX: Keluoxin; XYZD: Xiaoyu Xiezhuo Decoction
Paper: Pharmacological potential of Chinese botanical drugs in managing chronic kidney disease by targeting mitochondrial quality control. Hongyu Liu, et al. Front Pharmacol. 2026 Feb 19;16(NA). PMC12960602, F5
Pathway figure: CBD formulation improving CKD by regulating mitochondrial function Renal mitochondrial dysfunction is one of the important causes of CKD
